acetate + ATP + H(+) = acetyl-AMP + diphosphate
Rhea reaction RHEA:58136

Participants:
- acetate: CHEBI:30089; formula C2H3O2, charge -1; SMILES CC(=O)[O-]
- ATP [ATP(4−)]: CHEBI:30616; formula C10H12N5O13P3, charge -4; SMILES Nc1ncnc2c1ncn2[C@@H]1O[C@H](COP(=O)([O-])OP(=O)([O-])OP(=O)([O-])[O-])[C@@H](O)[C@H]1O
- H(+) [hydron]: CHEBI:15378; formula H, charge 1; SMILES [H+]
- acetyl-AMP [acetyl-AMP(1−)]: CHEBI:142453; formula C12H15N5O8P, charge -1; SMILES CC(=O)OP(=O)([O-])OC[C@H]1O[C@@H](n2cnc3c(N)ncnc32)[C@H](O)[C@@H]1O
- diphosphate [diphosphate(3−)]: CHEBI:33019; formula HO7P2, charge -3; SMILES O=P([O-])([O-])OP(=O)([O-])O
Reaction SMILES (left to right): CC(=O)[O-].NC1=NC=NC2=C1N=CN2[C@@H]1O[C@H](COP(=O)([O-])OP(=O)([O-])OP(=O)([O-])[O-])[C@@H](O)[C@H]1O.[H+]>>CC(=O)OP(=O)([O-])OC[C@H]1O[C@@H](N2C=NC3=C2N=CN=C3N)[C@H](O)[C@@H]1O.O=P([O-])([O-])OP(=O)([O-])O
Status: approved, chemically balanced.
Cross-references: MetaCyc RXN-24340
Comment: RHEA:58136 part of RHEA:58144

Enzymes curated in Swiss-Prot (153 proteins, 153 organisms):
- Bacillus subtilis (strain 168): tmcAL, tRNA(Met) cytidine acetate ligase (O34513; physiological direction left-to-right; experimental; PMID:30150682)
- Acetivibrio thermocellus (strain ATCC 27405 / DSM 1237 / JCM 9322 / NBRC 103400 / NCIMB 10682 / NRRL B-4536 / VPI 7372) (Clostridium thermocellum): tmcAL, tRNA(Met) cytidine acetate ligase (A3DF04; physiological direction left-to-right; by sequence model)
- Agathobacter rectalis (strain ATCC 33656 / DSM 3377 / JCM 17463 / KCTC 5835 / VPI 0990) (Eubacterium rectale): tmcAL, tRNA(Met) cytidine acetate ligase (C4Z916; physiological direction left-to-right; by sequence model)
- Alkaliphilus metalliredigens (strain QYMF): tmcAL, tRNA(Met) cytidine acetate ligase (A6TRU7; physiological direction left-to-right; by sequence model)
- Alkaliphilus oremlandii (strain OhILAs) (Clostridium oremlandii (strain OhILAs)): tmcAL, tRNA(Met) cytidine acetate ligase (A8MHA3; physiological direction left-to-right; by sequence model)
- Anoxybacillus flavithermus (strain DSM 21510 / WK1): tmcAL, tRNA(Met) cytidine acetate ligase (B7GGJ8; physiological direction left-to-right; by sequence model)
- Bacillus anthracis: tmcAL, tRNA(Met) cytidine acetate ligase (Q81W47; physiological direction left-to-right; by sequence model)
- Bacillus anthracis (strain A0248): tmcAL, tRNA(Met) cytidine acetate ligase (C3P6T3; physiological direction left-to-right; by sequence model)
- Bacillus anthracis (strain CDC 684 / NRRL 3495): tmcAL, tRNA(Met) cytidine acetate ligase (C3LHZ0; physiological direction left-to-right; by sequence model)
- Bacillus cereus (strain 03BB102): tmcAL, tRNA(Met) cytidine acetate ligase (C1EPT9; physiological direction left-to-right; by sequence model)
- Bacillus cereus (strain AH187): tmcAL, tRNA(Met) cytidine acetate ligase (B7HMA5; physiological direction left-to-right; by sequence model)
- Bacillus cereus (strain AH820): tmcAL, tRNA(Met) cytidine acetate ligase (B7JK13; physiological direction left-to-right; by sequence model)
- Bacillus cereus (strain ATCC 10987 / NRS 248): tmcAL, tRNA(Met) cytidine acetate ligase (Q732E3; physiological direction left-to-right; by sequence model)
- Bacillus cereus (strain ATCC 14579 / DSM 31 / CCUG 7414 / JCM 2152 / NBRC 15305 / NCIMB 9373 / NCTC 2599 / NRRL B-3711): tmcAL, tRNA(Met) cytidine acetate ligase (P0C0A4; physiological direction left-to-right; by sequence model)
- Bacillus cereus (strain Q1): tmcAL, tRNA(Met) cytidine acetate ligase (B9IW02; physiological direction left-to-right; by sequence model)
- Bacillus cereus (strain ZK / E33L): tmcAL, tRNA(Met) cytidine acetate ligase (Q636A1; physiological direction left-to-right; by sequence model)
- Bacillus cytotoxicus (strain DSM 22905 / CIP 110041 / 391-98 / NVH 391-98): tmcAL, tRNA(Met) cytidine acetate ligase (A7GRV4; physiological direction left-to-right; by sequence model)
- Bacillus licheniformis (strain ATCC 14580 / DSM 13 / JCM 2505 / CCUG 7422 / NBRC 12200 / NCIMB 9375 / NCTC 10341 / NRRL NRS-1264 / Gibson 46): tmcAL, tRNA(Met) cytidine acetate ligase (Q65JZ6; physiological direction left-to-right; by sequence model)
- Bacillus mycoides (strain KBAB4) (Bacillus weihenstephanensis): tmcAL, tRNA(Met) cytidine acetate ligase (A9VU87; physiological direction left-to-right; by sequence model)
- Bacillus thuringiensis (strain Al Hakam): tmcAL, tRNA(Met) cytidine acetate ligase (A0RHU5; physiological direction left-to-right; by sequence model)
- Bacillus thuringiensis subsp. konkukian (strain 97-27): tmcAL, tRNA(Met) cytidine acetate ligase (Q6HEN9; physiological direction left-to-right; by sequence model)
- Bacillus velezensis (strain DSM 23117 / BGSC 10A6 / LMG 26770 / FZB42) (Bacillus amyloliquefaciens subsp. plantarum): tmcAL, tRNA(Met) cytidine acetate ligase (A7Z4C9; physiological direction left-to-right; by sequence model)
- Caldanaerobacter subterraneus subsp. tengcongensis (strain DSM 15242 / JCM 11007 / NBRC 100824 / MB4) (Thermoanaerobacter tengcongensis): tmcAL, tRNA(Met) cytidine acetate ligase (Q8R9V2; physiological direction left-to-right; by sequence model)
- Caldicellulosiruptor bescii (strain ATCC BAA-1888 / DSM 6725 / KCTC 15123 / Z-1320) (Anaerocellum thermophilum): tmcAL, tRNA(Met) cytidine acetate ligase (B9MRM7; physiological direction left-to-right; by sequence model)
- Caldicellulosiruptor saccharolyticus (strain ATCC 43494 / DSM 8903 / Tp8T 6331): tmcAL, tRNA(Met) cytidine acetate ligase (A4XKE6; physiological direction left-to-right; by sequence model)
- Clostridioides difficile (strain 630) (Peptoclostridium difficile): tmcAL, tRNA(Met) cytidine acetate ligase (Q18B37; physiological direction left-to-right; by sequence model)
- Clostridium acetobutylicum (strain ATCC 824 / DSM 792 / JCM 1419 / IAM 19013 / LMG 5710 / NBRC 13948 / NRRL B-527 / VKM B-1787 / 2291 / W): tmcAL, tRNA(Met) cytidine acetate ligase (Q97IA9; physiological direction left-to-right; by sequence model)
- Clostridium botulinum (strain 657 / Type Ba4): tmcAL, tRNA(Met) cytidine acetate ligase (C3L0J1; physiological direction left-to-right; by sequence model)
- Clostridium botulinum (strain ATCC 19397 / Type A): tmcAL, tRNA(Met) cytidine acetate ligase (A7FW56; physiological direction left-to-right; by sequence model)
- Clostridium botulinum (strain Hall / ATCC 3502 / NCTC 13319 / Type A): tmcAL, tRNA(Met) cytidine acetate ligase (A5I4R8; physiological direction left-to-right; by sequence model)
- Clostridium botulinum (strain Kyoto / Type A2): tmcAL, tRNA(Met) cytidine acetate ligase (C1FSR0; physiological direction left-to-right; by sequence model)
- Clostridium botulinum (strain Langeland / NCTC 10281 / Type F): tmcAL, tRNA(Met) cytidine acetate ligase (A7GG76; physiological direction left-to-right; by sequence model)
- Clostridium botulinum (strain Loch Maree / Type A3): tmcAL, tRNA(Met) cytidine acetate ligase (B1KX40; physiological direction left-to-right; by sequence model)
- Clostridium botulinum (strain Okra / Type B1): tmcAL, tRNA(Met) cytidine acetate ligase (B1IIK1; physiological direction left-to-right; by sequence model)
- Clostridium kluyveri (strain ATCC 8527 / DSM 555 / NBRC 12016 / NCIMB 10680 / K1): tmcAL, tRNA(Met) cytidine acetate ligase (A5N800; physiological direction left-to-right; by sequence model)
- Clostridium kluyveri (strain NBRC 12016): tmcAL, tRNA(Met) cytidine acetate ligase (B9E1G1; physiological direction left-to-right; by sequence model)
- Clostridium novyi (strain NT): tmcAL, tRNA(Met) cytidine acetate ligase (A0Q0Z7; physiological direction left-to-right; by sequence model)
- Clostridium perfringens (strain 13 / Type A): tmcAL, tRNA(Met) cytidine acetate ligase (Q8XJN0; physiological direction left-to-right; by sequence model)
- Clostridium perfringens (strain ATCC 13124 / DSM 756 / JCM 1290 / NCIMB 6125 / NCTC 8237 / Type A): tmcAL, tRNA(Met) cytidine acetate ligase (Q0TPM8; physiological direction left-to-right; by sequence model)
- Clostridium perfringens (strain SM101 / Type A): tmcAL, tRNA(Met) cytidine acetate ligase (Q0SS95; physiological direction left-to-right; by sequence model)
- Clostridium tetani (strain Massachusetts / E88): tmcAL, tRNA(Met) cytidine acetate ligase (Q895N4; physiological direction left-to-right; by sequence model)
- Enterococcus faecalis (strain ATCC 700802 / V583): tmcAL, tRNA(Met) cytidine acetate ligase (Q830C2; physiological direction left-to-right; by sequence model)
- Exiguobacterium artemiae (strain DSM 17290 / CCUG 55495 / CIP 109462 / JCM 13490 / 255-15) (Exiguobacterium sibiricum): tmcAL, tRNA(Met) cytidine acetate ligase (B1YIU9; physiological direction left-to-right; by sequence model)
- Exiguobacterium sp. (strain ATCC BAA-1283 / AT1b): tmcAL, tRNA(Met) cytidine acetate ligase (C4L5T3; physiological direction left-to-right; by sequence model)
- Fervidobacterium nodosum (strain ATCC 35602 / DSM 5306 / Rt17-B1): tmcAL, tRNA(Met) cytidine acetate ligase (A7HNV7; physiological direction left-to-right; by sequence model)
- Fusobacterium nucleatum subsp. nucleatum (strain ATCC 25586 / DSM 15643 / BCRC 10681 / CIP 101130 / JCM 8532 / KCTC 2640 / LMG 13131 / VPI 4355): tmcAL, tRNA(Met) cytidine acetate ligase (Q8RFG6; physiological direction left-to-right; by sequence model)
- Geobacillus kaustophilus (strain HTA426): tmcAL, tRNA(Met) cytidine acetate ligase (Q5L0Z2; physiological direction left-to-right; by sequence model)
- Geobacillus sp. (strain WCH70): tmcAL, tRNA(Met) cytidine acetate ligase (C5D8K7; physiological direction left-to-right; by sequence model)
- Geobacillus thermodenitrificans (strain NG80-2): tmcAL, tRNA(Met) cytidine acetate ligase (A4ILZ2; physiological direction left-to-right; by sequence model)
- Halalkalibacterium halodurans (strain ATCC BAA-125 / DSM 18197 / FERM 7344 / JCM 9153 / C-125) (Bacillus halodurans): tmcAL, tRNA(Met) cytidine acetate ligase (Q9K9R0; physiological direction left-to-right; by sequence model)
- Halothermothrix orenii (strain H 168 / OCM 544 / DSM 9562): tmcAL, tRNA(Met) cytidine acetate ligase (B8CWV6; physiological direction left-to-right; by sequence model)
- Kosmotoga olearia (strain ATCC BAA-1733 / DSM 21960 / TBF 19.5.1): tmcAL, tRNA(Met) cytidine acetate ligase (C5CEQ4; physiological direction left-to-right; by sequence model)
- Lachnospira eligens (strain ATCC 27750 / DSM 3376 / VPI C15-48 / C15-B4) (Eubacterium eligens): tmcAL, tRNA(Met) cytidine acetate ligase (C4Z0F4; physiological direction left-to-right; by sequence model)
- Lacticaseibacillus casei (strain BL23) (Lactobacillus casei): tmcAL, tRNA(Met) cytidine acetate ligase (B3WF30; physiological direction left-to-right; by sequence model)
- Lacticaseibacillus paracasei (strain ATCC 334 / BCRC 17002 / CCUG 31169 / CIP 107868 / KCTC 3260 / NRRL B-441) (Lactobacillus paracasei): tmcAL, tRNA(Met) cytidine acetate ligase (Q038B5; physiological direction left-to-right; by sequence model)
- Lactiplantibacillus plantarum (strain ATCC BAA-793 / NCIMB 8826 / WCFS1) (Lactobacillus plantarum): tmcAL, tRNA(Met) cytidine acetate ligase (Q88WT1; physiological direction left-to-right; by sequence model)
- Lactobacillus acidophilus (strain ATCC 700396 / NCK56 / N2 / NCFM): tmcAL, tRNA(Met) cytidine acetate ligase (Q5FIX8; physiological direction left-to-right; by sequence model)
- Lactobacillus delbrueckii subsp. bulgaricus (strain ATCC 11842 / DSM 20081 / BCRC 10696 / JCM 1002 / NBRC 13953 / NCIMB 11778 / NCTC 12712 / WDCM 00102 / Lb 14): tmcAL, tRNA(Met) cytidine acetate ligase (Q1G9B9; physiological direction left-to-right; by sequence model)
- Lactobacillus delbrueckii subsp. bulgaricus (strain ATCC BAA-365 / Lb-18): tmcAL, tRNA(Met) cytidine acetate ligase (Q049G8; physiological direction left-to-right; by sequence model)
- Lactobacillus gasseri (strain ATCC 33323 / DSM 20243 / BCRC 14619 / CIP 102991 / JCM 1131 / KCTC 3163 / NCIMB 11718 / NCTC 13722 / AM63): tmcAL, tRNA(Met) cytidine acetate ligase (Q041W0; physiological direction left-to-right; by sequence model)
- Lactobacillus helveticus (strain DPC 4571): tmcAL, tRNA(Met) cytidine acetate ligase (A8YWC6; physiological direction left-to-right; by sequence model)
- Lactobacillus johnsonii (strain CNCM I-12250 / La1 / NCC 533): tmcAL, tRNA(Met) cytidine acetate ligase (Q74ID3; physiological direction left-to-right; by sequence model)
- Lactococcus lactis subsp. cremoris (strain MG1363): tmcAL, tRNA(Met) cytidine acetate ligase (A2RHW0; physiological direction left-to-right; by sequence model)
- Lactococcus lactis subsp. cremoris (strain SK11): tmcAL, tRNA(Met) cytidine acetate ligase (Q032L8; physiological direction left-to-right; by sequence model)
- Lactococcus lactis subsp. lactis (strain IL1403) (Streptococcus lactis): tmcAL, tRNA(Met) cytidine acetate ligase (Q9CIX6; physiological direction left-to-right; by sequence model)
- Latilactobacillus sakei subsp. sakei (strain 23K) (Lactobacillus sakei subsp. sakei): tmcAL, tRNA(Met) cytidine acetate ligase (Q38VU3; physiological direction left-to-right; by sequence model)
- Leuconostoc citreum (strain KM20): tmcAL, tRNA(Met) cytidine acetate ligase (B1MXI0; physiological direction left-to-right; by sequence model)
- Leuconostoc mesenteroides subsp. mesenteroides (strain ATCC 8293 / DSM 20343 / BCRC 11652 / CCM 1803 / JCM 6124 / NCDO 523 / NBRC 100496 / NCIMB 8023 / NCTC 12954 / NRRL B-1118 / 37Y): tmcAL, tRNA(Met) cytidine acetate ligase (Q03VF1; physiological direction left-to-right; by sequence model)
- Levilactobacillus brevis (strain ATCC 367 / BCRC 12310 / CIP 105137 / JCM 1170 / LMG 11437 / NCIMB 947 / NCTC 947) (Lactobacillus brevis): tmcAL, tRNA(Met) cytidine acetate ligase (Q03RL4; physiological direction left-to-right; by sequence model)
- Ligilactobacillus salivarius (strain UCC118) (Lactobacillus salivarius): tmcAL, tRNA(Met) cytidine acetate ligase (Q1WUM1; physiological direction left-to-right; by sequence model)
- Limosilactobacillus fermentum (strain NBRC 3956 / LMG 18251) (Lactobacillus fermentum): tmcAL, tRNA(Met) cytidine acetate ligase (B2GDA5; physiological direction left-to-right; by sequence model)
- Limosilactobacillus reuteri (strain DSM 20016) (Lactobacillus reuteri): tmcAL, tRNA(Met) cytidine acetate ligase (A5VKW4; physiological direction left-to-right; by sequence model)
- Listeria innocua serovar 6a (strain ATCC BAA-680 / CLIP 11262): tmcAL, tRNA(Met) cytidine acetate ligase (Q929W8; physiological direction left-to-right; by sequence model)
- Listeria monocytogenes serotype 4a (strain HCC23): tmcAL, tRNA(Met) cytidine acetate ligase (B8DH80; physiological direction left-to-right; by sequence model)
- Listeria monocytogenes serotype 4b (strain CLIP80459): tmcAL, tRNA(Met) cytidine acetate ligase (C1KX02; physiological direction left-to-right; by sequence model)
- Listeria monocytogenes serotype 4b (strain F2365): tmcAL, tRNA(Met) cytidine acetate ligase (Q71XW5; physiological direction left-to-right; by sequence model)
- Listeria monocytogenes serovar 1/2a (strain ATCC BAA-679 / EGD-e): tmcAL, tRNA(Met) cytidine acetate ligase (Q8Y5L0; physiological direction left-to-right; by sequence model)
- Listeria welshimeri serovar 6b (strain ATCC 35897 / DSM 20650 / CCUG 15529 / CIP 8149 / NCTC 11857 / SLCC 5334 / V8): tmcAL, tRNA(Met) cytidine acetate ligase (A0AKE9; physiological direction left-to-right; by sequence model)
- Lysinibacillus sphaericus (strain C3-41): tmcAL, tRNA(Met) cytidine acetate ligase (B1HPX1; physiological direction left-to-right; by sequence model)
- Mesomycoplasma hyopneumoniae (strain 232) (Mycoplasma hyopneumoniae): tmcAL, tRNA(Met) cytidine acetate ligase (Q601T9; physiological direction left-to-right; by sequence model)
- Mesomycoplasma hyopneumoniae (strain 7448) (Mycoplasma hyopneumoniae): tmcAL, tRNA(Met) cytidine acetate ligase (Q4A898; physiological direction left-to-right; by sequence model)
- Mesomycoplasma hyopneumoniae (strain J / ATCC 25934 / NCTC 10110) (Mycoplasma hyopneumoniae): tmcAL, tRNA(Met) cytidine acetate ligase (Q4AA71; physiological direction left-to-right; by sequence model)
- Mycoplasma mobile (strain ATCC 43663 / 163K / NCTC 11711) (Mesomycoplasma mobile): tmcAL, tRNA(Met) cytidine acetate ligase (Q6KHT7; physiological direction left-to-right; by sequence model)
- Mycoplasmopsis pulmonis (strain UAB CTIP) (Mycoplasma pulmonis): tmcAL, tRNA(Met) cytidine acetate ligase (Q98QQ2; physiological direction left-to-right; by sequence model)
- Mycoplasmopsis synoviae (strain 53) (Mycoplasma synoviae): tmcAL, tRNA(Met) cytidine acetate ligase (Q4A6N9; physiological direction left-to-right; by sequence model)
- Natranaerobius thermophilus (strain ATCC BAA-1301 / DSM 18059 / JW/NM-WN-LF): tmcAL, tRNA(Met) cytidine acetate ligase (B2A2M1; physiological direction left-to-right; by sequence model)
- Oceanobacillus iheyensis (strain DSM 14371 / CIP 107618 / JCM 11309 / KCTC 3954 / HTE831): tmcAL, tRNA(Met) cytidine acetate ligase (Q8ER61; physiological direction left-to-right; by sequence model)
- Oenococcus oeni (strain ATCC BAA-331 / PSU-1): tmcAL, tRNA(Met) cytidine acetate ligase (Q04FE3; physiological direction left-to-right; by sequence model)
- Pediococcus pentosaceus (strain ATCC 25745 / CCUG 21536 / LMG 10740 / 183-1w): tmcAL, tRNA(Met) cytidine acetate ligase (Q03GA1; physiological direction left-to-right; by sequence model)
- Shouchella clausii (strain KSM-K16) (Alkalihalobacillus clausii): tmcAL, tRNA(Met) cytidine acetate ligase (Q5WFF2; physiological direction left-to-right; by sequence model)
- Staphylococcus aureus (strain COL): tmcAL, tRNA(Met) cytidine acetate ligase (Q5HGV8; physiological direction left-to-right; by sequence model)
- Staphylococcus aureus (strain JH1): tmcAL, tRNA(Met) cytidine acetate ligase (A6U0U3; physiological direction left-to-right; by sequence model)
- Staphylococcus aureus (strain JH9): tmcAL, tRNA(Met) cytidine acetate ligase (A5IS12; physiological direction left-to-right; by sequence model)
- Staphylococcus aureus (strain MRSA252): tmcAL, tRNA(Met) cytidine acetate ligase (Q6GHW0; physiological direction left-to-right; by sequence model)
- Staphylococcus aureus (strain MSSA476): tmcAL, tRNA(Met) cytidine acetate ligase (Q6GA89; physiological direction left-to-right; by sequence model)
- Staphylococcus aureus (strain MW2): tmcAL, tRNA(Met) cytidine acetate ligase (Q7A154; physiological direction left-to-right; by sequence model)
- Staphylococcus aureus (strain Mu3 / ATCC 700698): tmcAL, tRNA(Met) cytidine acetate ligase (A7X141; physiological direction left-to-right; by sequence model)
- Staphylococcus aureus (strain Mu50 / ATCC 700699): tmcAL, tRNA(Met) cytidine acetate ligase (Q99UX8; physiological direction left-to-right; by sequence model)
- Staphylococcus aureus (strain N315): tmcAL, tRNA(Met) cytidine acetate ligase (Q7A658; physiological direction left-to-right; by sequence model)
- Staphylococcus aureus (strain NCTC 8325 / PS 47): tmcAL, tRNA(Met) cytidine acetate ligase (Q2FZF4; physiological direction left-to-right; by sequence model)
- Staphylococcus aureus (strain USA300 / TCH1516): tmcAL, tRNA(Met) cytidine acetate ligase (A8Z1Q9; physiological direction left-to-right; by sequence model)
- Staphylococcus aureus (strain USA300): tmcAL, tRNA(Met) cytidine acetate ligase (Q2FHV5; physiological direction left-to-right; by sequence model)
- Staphylococcus aureus (strain bovine RF122 / ET3-1): tmcAL, tRNA(Met) cytidine acetate ligase (Q2YX99; physiological direction left-to-right; by sequence model)
- Staphylococcus carnosus (strain TM300): tmcAL, tRNA(Met) cytidine acetate ligase (B9DPU4; physiological direction left-to-right; by sequence model)
- Staphylococcus epidermidis (strain ATCC 12228 / FDA PCI 1200): tmcAL, tRNA(Met) cytidine acetate ligase (Q8CSZ4; physiological direction left-to-right; by sequence model)
- Staphylococcus epidermidis (strain ATCC 35984 / DSM 28319 / BCRC 17069 / CCUG 31568 / BM 3577 / RP62A): tmcAL, tRNA(Met) cytidine acetate ligase (Q5HQ41; physiological direction left-to-right; by sequence model)
- Staphylococcus haemolyticus (strain JCSC1435): tmcAL, tRNA(Met) cytidine acetate ligase (Q4L5D9; physiological direction left-to-right; by sequence model)
- Staphylococcus saprophyticus subsp. saprophyticus (strain ATCC 15305 / DSM 20229 / NCIMB 8711 / NCTC 7292 / S-41): tmcAL, tRNA(Met) cytidine acetate ligase (Q49WQ0; physiological direction left-to-right; by sequence model)
- Streptococcus agalactiae serotype III (strain NEM316): tmcAL, tRNA(Met) cytidine acetate ligase (Q8E3Q6; physiological direction left-to-right; by sequence model)
- Streptococcus agalactiae serotype Ia (strain ATCC 27591 / A909 / CDC SS700): tmcAL, tRNA(Met) cytidine acetate ligase (Q3JZN3; physiological direction left-to-right; by sequence model)
- Streptococcus agalactiae serotype V (strain ATCC BAA-611 / 2603 V/R): tmcAL, tRNA(Met) cytidine acetate ligase (Q8DY37; physiological direction left-to-right; by sequence model)
- Streptococcus equi subsp. equi (strain 4047): tmcAL, tRNA(Met) cytidine acetate ligase (C0M8A9; physiological direction left-to-right; by sequence model)
- Streptococcus equi subsp. zooepidemicus (strain H70): tmcAL, tRNA(Met) cytidine acetate ligase (C0MG35; physiological direction left-to-right; by sequence model)
- Streptococcus equi subsp. zooepidemicus (strain MGCS10565): tmcAL, tRNA(Met) cytidine acetate ligase (B4U4U5; physiological direction left-to-right; by sequence model)
- Streptococcus gordonii (strain Challis / ATCC 35105 / BCRC 15272 / CH1 / DL1 / V288): tmcAL, tRNA(Met) cytidine acetate ligase (A8AVF8; physiological direction left-to-right; by sequence model)
- Streptococcus mutans serotype c (strain ATCC 700610 / UA159): tmcAL, tRNA(Met) cytidine acetate ligase (Q8DSJ2; physiological direction left-to-right; by sequence model)
- Streptococcus pneumoniae (strain 70585): tmcAL, tRNA(Met) cytidine acetate ligase (C1C8X8; physiological direction left-to-right; by sequence model)
- Streptococcus pneumoniae (strain ATCC 700669 / Spain 23F-1): tmcAL, tRNA(Met) cytidine acetate ligase (B8ZMR7; physiological direction left-to-right; by sequence model)
- Streptococcus pneumoniae (strain ATCC BAA-255 / R6): tmcAL, tRNA(Met) cytidine acetate ligase (Q8DNR1; physiological direction left-to-right; by sequence model)
- Streptococcus pneumoniae (strain CGSP14): tmcAL, tRNA(Met) cytidine acetate ligase (B2IS93; physiological direction left-to-right; by sequence model)
- Streptococcus pneumoniae (strain Hungary19A-6): tmcAL, tRNA(Met) cytidine acetate ligase (B1I7K5; physiological direction left-to-right; by sequence model)
- Streptococcus pneumoniae (strain JJA): tmcAL, tRNA(Met) cytidine acetate ligase (C1CFW4; physiological direction left-to-right; by sequence model)
- Streptococcus pneumoniae (strain P1031): tmcAL, tRNA(Met) cytidine acetate ligase (C1CM77; physiological direction left-to-right; by sequence model)
- Streptococcus pneumoniae (strain Taiwan19F-14): tmcAL, tRNA(Met) cytidine acetate ligase (C1CT01; physiological direction left-to-right; by sequence model)
- Streptococcus pneumoniae serotype 19F (strain G54): tmcAL, tRNA(Met) cytidine acetate ligase (B5E7G3; physiological direction left-to-right; by sequence model)
- Streptococcus pneumoniae serotype 2 (strain D39 / NCTC 7466): tmcAL, tRNA(Met) cytidine acetate ligase (Q04J33; physiological direction left-to-right; by sequence model)
- Streptococcus pneumoniae serotype 4 (strain ATCC BAA-334 / TIGR4): tmcAL, tRNA(Met) cytidine acetate ligase (Q97P99; physiological direction left-to-right; by sequence model)
- Streptococcus pyogenes serotype M1: tmcAL, tRNA(Met) cytidine acetate ligase (Q9A1E8; physiological direction left-to-right; by sequence model)
- Streptococcus pyogenes serotype M12 (strain MGAS2096): tmcAL, tRNA(Met) cytidine acetate ligase (Q1JDH1; physiological direction left-to-right; by sequence model)
- Streptococcus pyogenes serotype M12 (strain MGAS9429): tmcAL, tRNA(Met) cytidine acetate ligase (Q1JNE5; physiological direction left-to-right; by sequence model)
- Streptococcus pyogenes serotype M18 (strain MGAS8232): tmcAL, tRNA(Met) cytidine acetate ligase (Q7CNK9; physiological direction left-to-right; by sequence model)
- Streptococcus pyogenes serotype M2 (strain MGAS10270): tmcAL, tRNA(Met) cytidine acetate ligase (Q1JIJ4; physiological direction left-to-right; by sequence model)
- Streptococcus pyogenes serotype M28 (strain MGAS6180): tmcAL, tRNA(Met) cytidine acetate ligase (Q48V83; physiological direction left-to-right; by sequence model)
- Streptococcus pyogenes serotype M3 (strain ATCC BAA-595 / MGAS315): tmcAL, tRNA(Met) cytidine acetate ligase (P0DH16; physiological direction left-to-right; by sequence model)
- Streptococcus pyogenes serotype M3 (strain SSI-1): tmcAL, tRNA(Met) cytidine acetate ligase (P0DH17; physiological direction left-to-right; by sequence model)
- Streptococcus pyogenes serotype M4 (strain MGAS10750): tmcAL, tRNA(Met) cytidine acetate ligase (Q1J8E9; physiological direction left-to-right; by sequence model)
- Streptococcus pyogenes serotype M49 (strain NZ131): tmcAL, tRNA(Met) cytidine acetate ligase (B5XJU1; physiological direction left-to-right; by sequence model)
- Streptococcus pyogenes serotype M5 (strain Manfredo): tmcAL, tRNA(Met) cytidine acetate ligase (A2RGC9; physiological direction left-to-right; by sequence model)
- Streptococcus pyogenes serotype M6 (strain ATCC BAA-946 / MGAS10394): tmcAL, tRNA(Met) cytidine acetate ligase (Q5XDT3; physiological direction left-to-right; by sequence model)
- Streptococcus sanguinis (strain SK36): tmcAL, tRNA(Met) cytidine acetate ligase (A3CLH1; physiological direction left-to-right; by sequence model)
- Streptococcus suis (strain 98HAH33): tmcAL, tRNA(Met) cytidine acetate ligase (A4VZI7; physiological direction left-to-right; by sequence model)
- Streptococcus thermophilus (strain ATCC BAA-250 / LMG 18311): tmcAL, tRNA(Met) cytidine acetate ligase (Q5M323; physiological direction left-to-right; by sequence model)
- Streptococcus thermophilus (strain ATCC BAA-491 / LMD-9): tmcAL, tRNA(Met) cytidine acetate ligase (Q03J93; physiological direction left-to-right; by sequence model)
- Streptococcus thermophilus (strain CNRZ 1066): tmcAL, tRNA(Met) cytidine acetate ligase (Q5LYG0; physiological direction left-to-right; by sequence model)
- Streptococcus uberis (strain ATCC BAA-854 / 0140J): tmcAL, tRNA(Met) cytidine acetate ligase (B9DTN0; physiological direction left-to-right; by sequence model)
- Syntrophomonas wolfei subsp. wolfei (strain DSM 2245B / Goettingen): tmcAL, tRNA(Met) cytidine acetate ligase (Q0AYW7; physiological direction left-to-right; by sequence model)
- Syntrophotalea carbinolica (strain DSM 2380 / NBRC 103641 / GraBd1) (Pelobacter carbinolicus): tmcAL, tRNA(Met) cytidine acetate ligase (Q3A287; physiological direction left-to-right; by sequence model)
- Thermoanaerobacter pseudethanolicus (strain ATCC 33223 / 39E) (Clostridium thermohydrosulfuricum): tmcAL, tRNA(Met) cytidine acetate ligase (B0K9Y8; physiological direction left-to-right; by sequence model)
- Thermoanaerobacter sp. (strain X514): tmcAL, tRNA(Met) cytidine acetate ligase (B0K1X1; physiological direction left-to-right; by sequence model)
- Thermosipho africanus (strain TCF52B): tmcAL, tRNA(Met) cytidine acetate ligase (B7IEZ2; physiological direction left-to-right; by sequence model)
- Thermosipho melanesiensis (strain DSM 12029 / CIP 104789 / BI429): tmcAL, tRNA(Met) cytidine acetate ligase (A6LP38; physiological direction left-to-right; by sequence model)
- Thermotoga maritima (strain ATCC 43589 / DSM 3109 / JCM 10099 / NBRC 100826 / MSB8): tmcAL, tRNA(Met) cytidine acetate ligase (Q9X1K1; physiological direction left-to-right; by sequence model)
- Thermotoga petrophila (strain ATCC BAA-488 / DSM 13995 / JCM 10881 / RKU-1): tmcAL, tRNA(Met) cytidine acetate ligase (A5IM70; physiological direction left-to-right; by sequence model)

Literature: PMID:30150682
